A KEGG ortholog group

## Pathways
Integrated stress response (ISR) signaling pathway (map04156)

Name of this ortholog: DAP3-binding cell death enhancer 1
KEGG ortholog K29051
Symbol: DELE1

## Genes in model organisms
Homo sapiens (human): DELE1
